# TPP regulon

Organism: Desulfomicrobium baculatum DSM 4028
Source: RegPrecise 3
Regulator type: RNA regulatory element
Size: 11 genes in 2 operons
Method: comparative genomics reconstruction; positions are relative to the first gene's start codon

Regulated operons:
- thiS-thiG-thiH-thiF-thiE. Element: CCTCACAAGCTGGGG... at -187 (score 68.2). Genes: thiS (Dbac_0777): Sulfur carrier protein ThiS; thiG (Dbac_0776): Thiazole synthase; thiH (Dbac_0775): 2-iminoacetate synthase (EC 1.3.99.n2); thiF (Dbac_0774): Sulfur carrier protein adenylyltransferase ThiF; thiE (Dbac_0773): Thiamin-phosphate pyrophosphorylase (EC 2.5.1.3).
- thiM-thiE1-thiD-thiZ-thiX-thiY. Element: CGAGTTTTTGCAGGG... at -153 (score 54.4). Genes: thiM (Dbac_0930): Hydroxyethylthiazole kinase (EC 2.7.1.50); thiE1 (Dbac_0929): Thiamin-phosphate pyrophosphorylase (EC 2.5.1.3); thiD (Dbac_0928): Phosphomethylpyrimidine kinase (EC 2.7.4.7); thiZ (Dbac_0927): Hydroxymethylpyrimidine ABC transporter, ATPase component; thiX (Dbac_0926): Hydroxymethylpyrimidine ABC transporter, transmembrane component; thiY (Dbac_0925): Hydroxymethylpyrimidine ABC transporter, substrate-binding component.

Biological process: Thiamine biosynthesis
Effector: Thiamine pyrophosphate
Regulator family: RF00059
Regulog: TPP - Desulfovibrionales
